Mani-EIIA (cpd16198) in ModelSEED biochemistry

Formed in:
- Mani-EIIA-phosphate + Mani-EIIBC <=> Mani-EIIA + Mani-EIIBC-phosphate (rxn11146)
Consumed in:
- HPr-His15-phosphate + Mani-EIIA <=> HPr + Mani-EIIA-phosphate (rxn11145)